Ligand: PGE2 (made or released through Ptges3)
Organism: Mus musculus

Receptors in cell-cell communication lists:
- Ptger1 (Prostaglandin E2 receptor EP1 subtype): listed by CellChatDB v2; Prostaglandin signalling; non-protein signaling; PMID 34949672, 21508345
- Ptger2 (Prostaglandin E2 receptor EP2 subtype): listed by CellChatDB v2; Prostaglandin signalling; non-protein signaling; PMID 34949672, 21508345
- Ptger3 (Prostaglandin E2 receptor EP3 subtype): listed by CellChatDB v2; Prostaglandin signalling; non-protein signaling; PMID 34949672, 21508345
- Ptger4 (Prostaglandin E2 receptor EP4 subtype): listed by CellChatDB v2; Prostaglandin signalling; non-protein signaling; PMID 34949672, 21508345